L-proline biosynthesis in Rhodopirellula baltica (strain DSM 10527 / NCIMB 13988 / SH1)

Class: Amino-acid biosynthesis

Sub-pathway: L-glutamate 5-semialdehyde from L-glutamate
Step 1 of 2: Glutamate 5-kinase, gene proB (RB12013), UniProt Q7UJA8, EC 2.7.2.11
  L-glutamate + ATP = L-glutamyl 5-phosphate + ADP [RHEA:14877]
  Location: Cytoplasm
  Function: Catalyzes the transfer of a phosphate group to glutamate to form L-glutamate 5-phosphate.
  Evidence for the pathway: by sequence model
Step 2 of 2: Gamma-glutamyl phosphate reductase, gene proA (RB7359), UniProt Q7UNV2, EC 1.2.1.41
  L-glutamate 5-semialdehyde + phosphate + NADP(+) = L-glutamyl 5-phosphate + NADPH + H(+) [RHEA:19541]
  Location: Cytoplasm
  Function: Catalyzes the NADPH-dependent reduction of L-glutamate 5-phosphate into L-glutamate 5-semialdehyde and phosphate. The product spontaneously undergoes cyclization to form 1-pyrroline-5-carboxylate.
  Evidence for the pathway: by sequence model
